RHEA:69324: (Z)-4-methylsulfanylbutyl-N-(sulfonatooxy)methanimidothioate = 4-methylsulfanylbutyl isothionate + sulfate + H(+)

Left side:
- (Z)-4-methylsulfanylbutyl-N-(sulfonatooxy)methanimidothioate: CHEBI:183222; formula C6H12NO4S3, charge -1; SMILES CSCCCC/C([S-])=[NH+]/OS(=O)(=O)[O-]
Right side:
- 4-methylsulfanylbutyl isothionate [Erucin]: CHEBI:180130; formula C6H11NS2, charge 0; SMILES CSCCCCN=C=S
- sulfate: CHEBI:16189; formula O4S, charge -2; SMILES O=S(=O)([O-])[O-]
- H(+) [hydron]: CHEBI:15378; formula H, charge 1; SMILES [H+]
Reaction SMILES (left to right): CSCCCC/C([S-])=[NH+]/OS(=O)(=O)[O-]>>CSCCCCN=C=S.O=S(=O)([O-])[O-].[H+]
Status: approved, chemically balanced.
Comment: This reaction can occur spontaneously.
Specific form of: a (Z)-N-(sulfonatooxy)alkanimidothioate = an isothiocyanate + sulfate (RHEA:69264)

Literature: PMID:21783213, PMID:17139450
